Organism: Escherichia coli O6:H1 (strain CFT073 / ATCC 700928 / UPEC)

Sub-pathway: (S)-tetrahydrodipicolinate from L-aspartate
Step 2 of 4: Aspartate-semialdehyde dehydrogenase, gene asd (c4220), UniProt Q8FCR6, EC 1.2.1.11
  L-aspartate 4-semialdehyde + phosphate + NADP(+) = 4-phospho-L-aspartate + NADPH + H(+) [RHEA:24284]
  Evidence for the pathway: by sequence model
Step 3 of 4: 4-hydroxy-tetrahydrodipicolinate synthase, gene dapA (c3006), UniProt P63943, EC 4.3.3.7
  L-aspartate 4-semialdehyde + pyruvate = (2S,4S)-4-hydroxy-2,3,4,5-tetrahydrodipicolinate + H2O + H(+) [RHEA:34171]
  Location: Cytoplasm
  Function: Catalyzes the condensation of (S)-aspartate-beta-semialdehyde [(S)-ASA] and pyruvate to 4-hydroxy-tetrahydrodipicolinate (HTPA).
  Evidence for the pathway: by sequence model
Step 4 of 4: 4-hydroxy-tetrahydrodipicolinate reductase, gene dapB (c0037), UniProt Q8FLB4, EC 1.17.1.8
  (S)-2,3,4,5-tetrahydrodipicolinate + NAD(+) + H2O = (2S,4S)-4-hydroxy-2,3,4,5-tetrahydrodipicolinate + NADH + H(+) [RHEA:35323]
  (S)-2,3,4,5-tetrahydrodipicolinate + NADP(+) + H2O = (2S,4S)-4-hydroxy-2,3,4,5-tetrahydrodipicolinate + NADPH + H(+) [RHEA:35331]
  Location: Cytoplasm
  Evidence for the pathway: by sequence model

Sub-pathway: LL-2,6-diaminopimelate from (S)-tetrahydrodipicolinate (succinylase route)
Step 1 of 3: 2,3,4,5-tetrahydropyridine-2,6-dicarboxylate N-succinyltransferase, gene dapD (c0201), UniProt Q8FL11, EC 2.3.1.117
  (S)-2,3,4,5-tetrahydrodipicolinate + succinyl-CoA + H2O = (S)-2-succinylamino-6-oxoheptanedioate + CoA [RHEA:17325]
  Location: Cytoplasm
  Evidence for the pathway: by sequence model
Step 2 of 3: Acetylornithine/succinyldiaminopimelate aminotransferase, gene argD (c4134), UniProt P59317, EC 2.6.1.11, 2.6.1.17
  N(2)-acetyl-L-ornithine + 2-oxoglutarate = N-acetyl-L-glutamate 5-semialdehyde + L-glutamate [RHEA:18049]
  N-succinyl-(2S,6S)-2,6-diaminopimelate + 2-oxoglutarate = (S)-2-succinylamino-6-oxoheptanedioate + L-glutamate [RHEA:11960]
  Cofactors: pyridoxal 5'-phosphate
  Location: Cytoplasm
  Evidence for the pathway: by sequence model
Step 3 of 3: Succinyl-diaminopimelate desuccinylase, gene dapE (c2999), UniProt Q8FF82, EC 3.5.1.18
  N-succinyl-(2S,6S)-2,6-diaminopimelate + H2O = (2S,6S)-2,6-diaminopimelate + succinate [RHEA:22608]
  Cofactors: Zn(2+), Co(2+)
  Function: Catalyzes the hydrolysis of N-succinyl-L,L-diaminopimelic acid (SDAP), forming succinate and LL-2,6-diaminopimelate (DAP), an intermediate involved in the bacterial biosynthesis of lysine and meso-diaminopimelic acid, an essential component of bacterial cell walls.
  Evidence for the pathway: by sequence model

Sub-pathway: DL-2,6-diaminopimelate from LL-2,6-diaminopimelate
Step 1 of 1: Diaminopimelate epimerase, gene dapF (c4730), UniProt Q8FBN6, EC 5.1.1.7
  (2S,6S)-2,6-diaminopimelate = meso-2,6-diaminopimelate [RHEA:15393]
  Location: Cytoplasm
  Function: Catalyzes the stereoinversion of LL-2,6-diaminopimelate (L,L-DAP) to meso-diaminopimelate (meso-DAP), a precursor of L-lysine and an essential component of the bacterial peptidoglycan.
  Evidence for the pathway: by sequence model

Pathway: L-lysine biosynthesis via DAP pathway (amino-acid biosynthesis) in Escherichia coli O6:H1 (strain CFT073 / ATCC 700928 / UPEC).
